NrdR regulon
Moritella sp. PE36, RegPrecise 3

Biological process: Deoxyribonucleotide biosynthesis
Effector: Deoxyribonucleotides
Regulator family: NrdR
Regulator locus tag: PE36_06008
Regulog: NrdR - Psychromonadaceae/Aeromonadales
Regulator type: Transcription factor
Regulation mode: repressor
Size: 5 genes in 2 operons
Method: comparative genomics reconstruction; positions are relative to the first gene's start codon

Regulated operons:
Operon nrdA-nrdB-yfaE
  Sites: TCCCTCTATCTTGTAT at -117 (score 4.7); ACACTACATCTTGTGT at -85 (score 5.5)
  nrdA (PE36_09743): Ribonucleotide reductase of class Ia (aerobic), alpha subunit (EC 1.17.4.1)
  nrdB (PE36_09738): Ribonucleotide reductase of class Ia (aerobic), beta subunit (EC 1.17.4.1)
  yfaE (PE36_09733): Ferredoxin
Operon nrdD-nrdG
  Sites: ACACTACATATTGTGT at -85 (score 5.6); CACCTATATATAGTGT at -54 (score 5.1)
  nrdD (PE36_17942): Ribonucleotide reductase of class III (anaerobic), large subunit (EC 1.17.4.2)
  nrdG (PE36_17947): Ribonucleotide reductase of class III (anaerobic), activating protein (EC 1.97.1.4)
